ModelSEED model template for fungi. Each reaction is followed by the functional roles that bring it into a model.

Chorismate => Pyruvate + 4-Hydroxybenzoate (rxn00966; conditional)
  requires: Chorismate--pyruvate lyase (EC 4.1.3.40) OR chorismate lyase (EC 4.1.3.40)
UDP-glucose + 4-Hydroxybenzoate <=> UDP + H+ + 4-(beta-D-Glucosyloxy)benzoate (rxn00967; conditional)
O2 + p-hydroxyphenylpyruvate <=> CO2 + Homogentisate (rxn01827; conditional)
  requires: 4-hydroxyphenylpyruvate dioxygenase (EC 1.13.11.27)
H+ + Homogentisate + Phytyl diphosphate <=> CO2 + PPi + 2-Methyl-6-phytylquinol (rxn07331; conditional)
S-Adenosyl-L-methionine + 2-Methyl-6-phytylquinol <=> S-Adenosyl-homocysteine + H+ + 2,3-Dimethyl-5-phytylquinol (rxn07332; conditional)
2,3-Dimethyl-5-phytylquinol <=> gamma-Tocopherol (rxn07333; conditional)
S-Adenosyl-L-methionine + gamma-Tocopherol <=> S-Adenosyl-homocysteine + H+ + Vitamin E (rxn05004; conditional)
NAD + HPL <=> NADH + H+ + p-hydroxyphenylpyruvate (rxn02392; conditional)
  requires: (R)-4-hydroxyphenyllactate dehydrogenase (EC 1.1.1.222) OR hydroxyphenylpyruvate reductase (EC 1.1.1.237)
HPL <=> H2O + 4-Coumarate (rxn13400; conditional)
S-Adenosyl-L-methionine + 3-Hexaprenyl-4,5-dihydroxybenzoate <=> S-Adenosyl-homocysteine + H+ + 3-Hexaprenyl-4-hydroxy-5-methoxybenzoate (rxn03224; conditional)
H+ + 3-Hexaprenyl-4-hydroxy-5-methoxybenzoate <=> CO2 + 2-Hexaprenyl-6-methoxyphenol (rxn04680; gapfilling)
O2 + 2-Hexaprenyl-6-methoxyphenol <=> H2O + 2-Hexaprenyl-6-methoxy-1,4-benzoquinone (rxn03390; conditional)
S-Adenosyl-L-methionine + 2-Hexaprenyl-6-methoxy-1,4-benzoquinone <=> S-Adenosyl-homocysteine + H+ + 2-Hexaprenyl-3-methyl-6-methoxy-1,4-benzoquinone (rxn03391; conditional)
NADPH + O2 + 2-Hexaprenyl-3-methyl-6-methoxy-1,4-benzoquinone <=> H2O + NADP + 2-Hexaprenyl-3-methyl-5-hydroxy-6-methoxy-1,4-benzoquinone (rxn03392; conditional)
S-Adenosyl-L-methionine + 2-Octaprenyl-6-methoxy-1,4-benzoquinone => S-Adenosyl-homocysteine + H+ + 2-Octaprenyl-3-methyl-6-methoxy-1,4-benzoquinone (rxn03397; conditional)
  requires: Ubiquinone/menaquinone biosynthesis methyltransferase UbiE (EC 2.1.1.-)
NADPH + O2 + H+ + 2-Octaprenyl-3-methyl-6-methoxy-1,4-benzoquinone => H2O + NADP + 2-Octaprenyl-3-methyl-5-hydroxy-6-methoxy-1,4-benzoquinone (rxn04139; conditional)
  requires: 2-octaprenyl-3-methyl-6-methoxy-1,4-benzoquinol hydroxylase (EC 1.14.13.-)
S-Adenosyl-L-methionine + 2-Octaprenyl-3-methyl-5-hydroxy-6-methoxy-1,4-benzoquinone <=> S-Adenosyl-homocysteine + H+ + Ubiquinone-8 (rxn11946; conditional)
  requires: 3-demethylubiquinol 3-O-methyltransferase (EC 2.1.1.64)
2 H+ + Succinylbenzoate <=> H2O + Spirodilactone (rxn03754; gapfilling)
ATP + CoA + Succinylbenzoate => PPi + AMP + Succinylbenzoyl-CoA (rxn02831; conditional)
  requires: O-succinylbenzoic acid--CoA ligase (EC 6.2.1.26)
H+ + Succinylbenzoyl-CoA => H2O + 1,4-Dihydroxy-2-naphthoyl-CoA (rxn05024; conditional)
  requires: Naphthoate synthase (EC 4.1.3.36)
H2O + 1,4-Dihydroxy-2-naphthoyl-CoA => CoA + H+ + 1-4-Dihydroxy-2-naphthoate (rxn05023; conditional)
  requires: Menaquinone biosynthesis related protein, putative DHNA-CoA thioesterase
1-4-Dihydroxy-2-naphthoate + Phytyl diphosphate => CO2 + PPi + H+ + Demethylphylloquinone (rxn04673; conditional)
  requires: 1,4-dihydroxy-2-naphthoate octaprenyltransferase (EC 2.5.1.74)
S-Adenosyl-L-methionine + Demethylphylloquinone => S-Adenosyl-homocysteine + H+ + Vitamin K1 (rxn04674; conditional)
  requires: Ubiquinone/menaquinone biosynthesis methyltransferase UbiE (EC 2.1.1.-) OR 2-heptaprenyl-1,4-naphthoquinone methyltransferase (EC 2.1.1.163)
H2O + Oxidized dithiothreitol + Vitamin K1 <=> Dithiothreitol + Vitamin K1 oxide (rxn02509; conditional)
  requires: vitamin-K-epoxide reductase (warfarin-sensitive) (EC 1.1.4.1)
H2O + H+ + Vitamin K1 oxide + Gla protein <=> O2 + CO2 + Phytonadiol + Gla protein precursor (rxn12005; conditional)
H+ + Succinylbenzoyl-CoA <=> CoA + Spirodilactone (rxn03755; gapfilling)
S-Adenosyl-L-methionine + 3-Demethylubiquinone-9 <=> S-Adenosyl-homocysteine + Ubiquinone-9 (rxn05003; conditional)
CO2 + 2-Polyprenylphenol <=> H+ + 4-Hydroxy-3-polyprenylbenzoate (rxn11642; conditional)
2-Oxoglutarate + H+ + Isochorismate => CO2 + 2-Succinyl-5-enolpyruvyl-6-hydroxy-3-cyclohexene-1-carboxylate (rxn11702; conditional)
  requires: 2-succinyl-5-enolpyruvyl-6-hydroxy-3-cyclohexene-1-carboxylic-acid synthase (EC 2.2.1.9)
2-Succinyl-5-enolpyruvyl-6-hydroxy-3-cyclohexene-1-carboxylate => Pyruvate + SHCHC (rxn11703; conditional)
  requires: 2-succinyl-6-hydroxy-2,4-cyclohexadiene-1-carboxylate synthase (EC 4.2.99.20)
SHCHC => H2O + Succinylbenzoate (rxn02832; conditional)
  requires: O-succinylbenzoate synthase (EC 4.2.1.113)
H2O + Futalosine <=> HYXN + Dehypoxanthine futalosine (rxn14263; conditional)
H+ + 3-Octaprenyl-4-hydroxybenzoate => CO2 + 2-Octaprenylphenol (rxn03393; conditional)
  requires: 3-polyprenyl-4-hydroxybenzoate carboxy-lyase (EC 4.1.1.-) OR Hydroxyaromatic non-oxidative decarboxylase protein B (EC 4.1.1.-) OR 3-polyprenyl-4-hydroxybenzoate carboxy-lyase UbiX (EC 4.1.1.-)
NADPH + O2 + H+ + 2-Octaprenylphenol => H2O + NADP + 2-Octaprenyl-6-hydroxyphenol (rxn03394; conditional)
  requires: Ubiquinone biosynthesis monooxygenase UbiB
S-Adenosyl-L-methionine + 2-Octaprenyl-6-hydroxyphenol <=> S-Adenosyl-homocysteine + H+ + 2-Octaprenyl-6-methoxyphenol (rxn03395; conditional)
  requires: 3-demethylubiquinol 3-O-methyltransferase (EC 2.1.1.64)
4-Hydroxybenzoate + Farnesylfarnesylgeraniol => PPi + 3-Octaprenyl-4-hydroxybenzoate (rxn03893; conditional)
  requires: Para-hydroxybenzoate--polyprenyltransferase, mitochondrial precursor (EC 2.5.1.-) OR 4-hydroxybenzoate polyprenyltransferase (EC 2.5.1.39)
4-Hydroxybenzoate + all-trans-Hexaprenyl diphosphate <=> PPi + 3-Hexaprenyl-4-hydroxybenzoate (rxn03894; conditional)
4-Hydroxybenzoate + Solanesyl diphosphate <=> PPi + Nonaprenyl-4-hydroxybenzoate (rxn05034; conditional)
  requires: 4-hydroxybenzoate polyprenyltransferase (EC 2.5.1.39)
2-Methyl-6-phytylquinol <=> delta-Tocopherol (rxn07334; conditional)
S-Adenosyl-L-methionine + delta-Tocopherol <=> S-Adenosyl-homocysteine + H+ + beta-Tocopherol (rxn07335; conditional)

The pathway above is Ubiquinone and other terpenoid-quinone biosynthesis.